eprenetapopt
Homo sapiens, Comparative Toxicogenomics Database, MeSH C533410

Eprenetapopt affects the expression of mRNA:
- ADAMTS10, ALKBH5, ANAPC7, ANLN, AP1B1, AP3S2, ARVCF, ASF1A, ATG9A, BAP1, BICC1, C3orf80, CAMK2D, CDH24, CEP57, CHD2, CKAP4, CNN2, COLGALT1, CPTP, CYP4X1, DCAF7, DDX54, DENND1B, DENND5A, DFFA, DLG4, DNAJC21, DOHH, DR1, EIF1, EIF1B, EVA1B, FAM161A, FBXL4, FBXO45, FCHO1, FKSG49, FOXC1, FTL, GABPB1-AS1, GOLGA2, GPBP1L1, GPR107, GPX8, GRIN2A, HAPSTR1, HECTD4, HLA-F, HMCN2, HMGXB3, IL15, IL34, JMJD6, KDELR2, KMT2E-AS1, LACC1, LINC00869, LRCH4, MAFG, MDN1, MFHAS1, MRPS10, MYH9, NISCH, NOL10, NTAQ1, OTUD5, OXER1, PER3, PIAS2, PLA2G4F, PLEKHA4, PMEPA1, PRPF4, PRRC2A, PSMA3-AS1, RAD23A, RAD23B, RARRES2, RBM41, RETREG2, RFLNB, RIMOC1, RNF115, RNF26, RUBCN, SCOC, SESN2, SHISA4, SLC1A4, SLC66A3, SLC7A1, SMTN, SPAG16, SPCS3, SPIN3, SPINDOC, SPRED3, SSBP4, SSR1, SSU72, TBCD, TDRKH, TFE3, TLE4, TLNRD1, TMCC1, TMEM119, TMEM67, TMEM97, TPBG, TRIM5, TTTY14, UBE2QL1, UBQLN2, VOPP1, WAPL, WIPF2, WSB1, XPOT, ZBTB21, ZKSCAN7, ZNF444, ZNF473, ZNF503 (PMID 19946333)

Eprenetapopt results in increased expression of mRNA:
- AATF, BAX, CARD10, CD81, DNAJB2, EIF5, FZD7, GADD45B, GP1BB, IGFBP7, LIMK2, MAP4, MAPK1, MCL1, PDS5A, PEA15, PMAIP1, RANGAP1, SCNN1A, SHISA5, SLC7A5, STK11, VCL, VEGFA, YWHAG, YY1 (PMID 19946333)

Eprenetapopt results in decreased expression of mRNA:
- AKAP9, PTCH1 (PMID 19946333)
- TXNRD1 (PMID 29416738)

Eprenetapopt results in increased expression of protein:
- PMAIP1, YWHAG (PMID 19946333)

Eprenetapopt results in increased cleavage of protein:
- CASP3 (PMID 29690507)

Eprenetapopt results in increased expression of protein modified form:
- H2AX (PMID 29416738)

Eprenetapopt results in increased activity of protein:
- HSF1 (PMID 34170685)

Eprenetapopt results in decreased expression of protein:
- TXNRD1 (PMID 29416738)

Interactions in context:
- TP53 protein affects the reaction [eprenetapopt results in increased expression of AATF mRNA] (PMID 19946333)
- TP53 protein affects the reaction [eprenetapopt affects the expression of ADAMTS10 mRNA] (PMID 19946333)
- TP53 protein affects the reaction [eprenetapopt results in decreased expression of AKAP9 mRNA] (PMID 19946333)
- TP53 protein affects the reaction [eprenetapopt affects the expression of ALKBH5 mRNA] (PMID 19946333)
- TP53 protein affects the reaction [eprenetapopt affects the expression of ANAPC7 mRNA] (PMID 19946333)
- TP53 protein affects the reaction [eprenetapopt affects the expression of ANLN mRNA] (PMID 19946333)
- TP53 protein affects the reaction [eprenetapopt affects the expression of AP1B1 mRNA] (PMID 19946333)
- TP53 protein affects the reaction [eprenetapopt affects the expression of AP3S2 mRNA] (PMID 19946333)
- TP53 protein affects the reaction [eprenetapopt affects the expression of ARVCF mRNA] (PMID 19946333)
- TP53 protein affects the reaction [eprenetapopt affects the expression of ASF1A mRNA] (PMID 19946333)
- TP53 protein affects the reaction [eprenetapopt affects the expression of ATG9A mRNA] (PMID 19946333)
- TP53 protein affects the reaction [eprenetapopt results in increased expression of BAX mRNA] (PMID 19946333)
- TP53 protein affects the reaction [eprenetapopt affects the expression of BICC1 mRNA] (PMID 19946333)
- [eprenetapopt co-treated with Cisplatin] results in decreased expression of BNIP3 mRNA (PMID 29690507)
- [eprenetapopt co-treated with Oxygen deficiency] results in increased expression of BNIP3 mRNA (PMID 29690507)
- Oxygen deficiency inhibits the reaction [[eprenetapopt co-treated with Cisplatin] results in decreased expression of BNIP3 mRNA] (PMID 29690507)
- TP53 protein affects the reaction [eprenetapopt affects the expression of C3ORF80 mRNA] (PMID 19946333)
- TP53 protein affects the reaction [eprenetapopt results in increased expression of CARD10 mRNA] (PMID 19946333)
- Cisplatin promotes the reaction [eprenetapopt results in increased cleavage of CASP3 protein] (PMID 29690507)
- Oxygen deficiency promotes the reaction [Cisplatin promotes the reaction [eprenetapopt results in increased cleavage of CASP3 protein]] (PMID 29690507)
- Oxygen deficiency promotes the reaction [eprenetapopt results in increased cleavage of CASP3 protein] (PMID 29690507)
- [eprenetapopt co-treated with phenanthridone] results in increased cleavage of CASP7 protein (PMID 29416738)
- [eprenetapopt co-treated with phenanthridone] results in increased cleavage of CASP9 protein (PMID 29416738)
- TP53 protein affects the reaction [eprenetapopt results in increased expression of CD81 mRNA] (PMID 19946333)
- TP53 protein affects the reaction [eprenetapopt affects the expression of CDH24 mRNA] (PMID 19946333)
- [eprenetapopt co-treated with Cisplatin co-treated with Oxygen deficiency] results in increased expression of CDKN1A mRNA (PMID 29690507)
- [eprenetapopt co-treated with Cisplatin] results in increased expression of CDKN1A mRNA (PMID 29690507)
- TP53 protein affects the reaction [eprenetapopt affects the expression of CEP57 mRNA] (PMID 19946333)
- TP53 protein affects the reaction [eprenetapopt affects the expression of CHD2 mRNA] (PMID 19946333)
- TP53 protein affects the reaction [eprenetapopt affects the expression of CKAP4 mRNA] (PMID 19946333)
- TP53 protein affects the reaction [eprenetapopt affects the expression of CNN2 mRNA] (PMID 19946333)
- TP53 protein affects the reaction [eprenetapopt affects the expression of COLGALT1 mRNA] (PMID 19946333)
- TP53 protein affects the reaction [eprenetapopt affects the expression of CPTP mRNA] (PMID 19946333)
- TP53 protein affects the reaction [eprenetapopt affects the expression of CYP4X1 mRNA] (PMID 19946333)
- TP53 protein affects the reaction [eprenetapopt affects the expression of DCAF7 mRNA] (PMID 19946333)
- TP53 protein affects the reaction [eprenetapopt affects the expression of DDX54 mRNA] (PMID 19946333)
- TP53 protein affects the reaction [eprenetapopt affects the expression of DENND1B mRNA] (PMID 19946333)
- TP53 protein affects the reaction [eprenetapopt affects the expression of DFFA mRNA] (PMID 19946333)
- TP53 protein affects the reaction [eprenetapopt affects the expression of DLG4 mRNA] (PMID 19946333)
- TP53 protein affects the reaction [eprenetapopt affects the expression of DNAJC21 mRNA] (PMID 19946333)
- TP53 protein affects the reaction [eprenetapopt affects the expression of DOHH mRNA] (PMID 19946333)
- TP53 protein affects the reaction [eprenetapopt affects the expression of DR1 mRNA] (PMID 19946333)
- TP53 protein affects the reaction [eprenetapopt affects the expression of EIF1 mRNA] (PMID 19946333)
- TP53 protein affects the reaction [eprenetapopt affects the expression of EIF1B mRNA] (PMID 19946333)
- TP53 protein affects the reaction [eprenetapopt results in increased expression of EIF5 mRNA] (PMID 19946333)
- TP53 protein affects the reaction [eprenetapopt affects the expression of EVA1B mRNA] (PMID 19946333)
- TP53 protein affects the reaction [eprenetapopt affects the expression of FAM161A mRNA] (PMID 19946333)
- TP53 protein affects the reaction [eprenetapopt affects the expression of FBXL4 mRNA] (PMID 19946333)
- TP53 protein affects the reaction [eprenetapopt affects the expression of FBXO45 mRNA] (PMID 19946333)
- TP53 protein affects the reaction [eprenetapopt affects the expression of FCHO1 mRNA] (PMID 19946333)
- TP53 protein affects the reaction [eprenetapopt affects the expression of FKSG49 mRNA] (PMID 19946333)
- TP53 protein affects the reaction [eprenetapopt affects the expression of FOXC1 mRNA] (PMID 19946333)
- TP53 protein affects the reaction [eprenetapopt affects the expression of FTL mRNA] (PMID 19946333)
- TP53 protein affects the reaction [eprenetapopt results in increased expression of FZD7 mRNA] (PMID 19946333)
- TP53 protein affects the reaction [eprenetapopt affects the expression of GABPB1-AS1 mRNA] (PMID 19946333)
- TP53 protein affects the reaction [eprenetapopt results in increased expression of GADD45B mRNA] (PMID 19946333)
- [eprenetapopt co-treated with Cisplatin] inhibits the reaction [Oxygen deficiency results in increased expression of GAPDH mRNA] (PMID 29690507)
- [eprenetapopt co-treated with Cisplatin] results in decreased expression of GAPDH mRNA (PMID 29690507)
- TP53 protein affects the reaction [eprenetapopt affects the expression of GOLGA2 mRNA] (PMID 19946333)
- TP53 protein affects the reaction [eprenetapopt results in increased expression of GP1BB mRNA] (PMID 19946333)
- TP53 protein affects the reaction [eprenetapopt affects the expression of GPBP1L1 mRNA] (PMID 19946333)
- TP53 protein affects the reaction [eprenetapopt affects the expression of GPX8 mRNA] (PMID 19946333)
- TP53 protein affects the reaction [eprenetapopt affects the expression of GRIN2A mRNA] (PMID 19946333)
- Acetylcysteine inhibits the reaction [eprenetapopt results in increased expression of H2AX protein modified form] (PMID 29416738)
- TXNRD1 protein inhibits the reaction [eprenetapopt results in increased expression of H2AX protein modified form] (PMID 29416738)
- TP53 protein affects the reaction [eprenetapopt affects the expression of HAPSTR1 mRNA] (PMID 19946333)
- TP53 protein affects the reaction [eprenetapopt affects the expression of HECTD4 mRNA] (PMID 19946333)
- TP53 protein affects the reaction [eprenetapopt affects the expression of HMCN2 mRNA] (PMID 19946333)
- TP53 protein affects the reaction [eprenetapopt results in increased expression of IGFBP7 mRNA] (PMID 19946333)
- TP53 protein affects the reaction [eprenetapopt affects the expression of IL34 mRNA] (PMID 19946333)
- TP53 protein affects the reaction [eprenetapopt affects the expression of JMJD6 mRNA] (PMID 19946333)
- TP53 protein affects the reaction [eprenetapopt affects the expression of KDELR2 mRNA] (PMID 19946333)
- TP53 protein affects the reaction [eprenetapopt affects the expression of KMT2E-AS1 mRNA] (PMID 19946333)
- TP53 protein affects the reaction [eprenetapopt affects the expression of LACC1 mRNA] (PMID 19946333)
- TP53 protein affects the reaction [eprenetapopt results in increased expression of LIMK2 mRNA] (PMID 19946333)
- TP53 protein affects the reaction [eprenetapopt affects the expression of LINC00869 mRNA] (PMID 19946333)
- TP53 protein affects the reaction [eprenetapopt affects the expression of LRCH4 mRNA] (PMID 19946333)
- TP53 protein affects the reaction [eprenetapopt affects the expression of MAFG mRNA] (PMID 19946333)
- TP53 protein affects the reaction [eprenetapopt results in increased expression of MAP4 mRNA] (PMID 19946333)
- TP53 protein affects the reaction [eprenetapopt results in increased expression of MAPK1 mRNA] (PMID 19946333)
- TP53 protein affects the reaction [eprenetapopt results in increased expression of MCL1 mRNA] (PMID 19946333)
- [Cisplatin co-treated with eprenetapopt co-treated with Oxygen deficiency] results in increased expression of MDM2 mRNA (PMID 29690507)
- [Cisplatin co-treated with eprenetapopt] results in increased expression of MDM2 mRNA (PMID 29690507)
- [Oxygen deficiency co-treated with eprenetapopt] results in increased expression of MDM2 mRNA (PMID 29690507)
- TP53 protein affects the reaction [eprenetapopt affects the expression of MDN1 mRNA] (PMID 19946333)
- TP53 protein affects the reaction [eprenetapopt affects the expression of MFHAS1 mRNA] (PMID 19946333)
- TP53 protein affects the reaction [eprenetapopt affects the expression of MRPS10 mRNA] (PMID 19946333)
- TP53 protein affects the reaction [eprenetapopt affects the expression of NISCH mRNA] (PMID 19946333)
- TP53 protein affects the reaction [eprenetapopt affects the expression of NOL10 mRNA] (PMID 19946333)
- TP53 protein affects the reaction [eprenetapopt affects the expression of NTAQ1 mRNA] (PMID 19946333)
- TP53 protein affects the reaction [eprenetapopt affects the expression of OTUD5 mRNA] (PMID 19946333)
- TP53 protein affects the reaction [eprenetapopt affects the expression of OXER1 mRNA] (PMID 19946333)
- [eprenetapopt co-treated with phenanthridone] results in increased cleavage of PARP1 protein (PMID 29416738)
- TP53 protein affects the reaction [eprenetapopt results in increased expression of PDS5A mRNA] (PMID 19946333)
- TP53 protein affects the reaction [eprenetapopt results in increased expression of PEA15 mRNA] (PMID 19946333)
- TP53 protein affects the reaction [eprenetapopt affects the expression of PER3 mRNA] (PMID 19946333)
- TP53 protein affects the reaction [eprenetapopt affects the expression of PIAS2 mRNA] (PMID 19946333)
- TP53 protein affects the reaction [eprenetapopt affects the expression of PLA2G4F mRNA] (PMID 19946333)
- TP53 protein affects the reaction [eprenetapopt affects the expression of PLEKHA4 mRNA] (PMID 19946333)
- [eprenetapopt co-treated with Cisplatin] results in increased expression of PMAIP1 mRNA (PMID 29690507)
- [eprenetapopt co-treated with Oxygen deficiency] promotes the reaction [Cisplatin results in increased expression of PMAIP1 mRNA] (PMID 29690507)
- TP53 protein affects the reaction [eprenetapopt results in increased expression of PMAIP1 mRNA] (PMID 19946333)
- TP53 protein affects the reaction [eprenetapopt results in increased expression of PMAIP1 protein] (PMID 19946333)
- TP53 protein affects the reaction [eprenetapopt affects the expression of PMEPA1 mRNA] (PMID 19946333)
- TP53 protein affects the reaction [eprenetapopt affects the expression of PRPF4 mRNA] (PMID 19946333)
- TP53 protein affects the reaction [eprenetapopt affects the expression of PRRC2A mRNA] (PMID 19946333)
- TP53 protein affects the reaction [eprenetapopt affects the expression of PSMA3-AS1 mRNA] (PMID 19946333)
- TP53 protein affects the reaction [eprenetapopt results in decreased expression of PTCH1 mRNA] (PMID 19946333)
- TP53 protein affects the reaction [eprenetapopt affects the expression of RAD23A mRNA] (PMID 19946333)
- TP53 protein affects the reaction [eprenetapopt affects the expression of RAD23B mRNA] (PMID 19946333)
- TP53 protein affects the reaction [eprenetapopt results in increased expression of RANGAP1 mRNA] (PMID 19946333)
- TP53 protein affects the reaction [eprenetapopt affects the expression of RARRES2 mRNA] (PMID 19946333)
- TP53 protein affects the reaction [eprenetapopt affects the expression of RBM41 mRNA] (PMID 19946333)
- TP53 protein affects the reaction [eprenetapopt affects the expression of RETREG2 mRNA] (PMID 19946333)
- TP53 protein affects the reaction [eprenetapopt affects the expression of RFLNB mRNA] (PMID 19946333)
- TP53 protein affects the reaction [eprenetapopt affects the expression of RIMOC1 mRNA] (PMID 19946333)
- TP53 protein affects the reaction [eprenetapopt affects the expression of RNF26 mRNA] (PMID 19946333)
- TP53 protein affects the reaction [eprenetapopt results in increased expression of SCNN1A mRNA] (PMID 19946333)
- TP53 protein affects the reaction [eprenetapopt affects the expression of SCOC mRNA] (PMID 19946333)
- TP53 protein affects the reaction [eprenetapopt affects the expression of SHISA4 mRNA] (PMID 19946333)
- TP53 protein affects the reaction [eprenetapopt results in increased expression of SHISA5 mRNA] (PMID 19946333)
- TP53 protein affects the reaction [eprenetapopt affects the expression of SLC1A4 mRNA] (PMID 19946333)
- [Cisplatin co-treated with eprenetapopt] promotes the reaction [Oxygen deficiency results in increased expression of SLC2A1 mRNA] (PMID 29690507)
- eprenetapopt promotes the reaction [Oxygen deficiency results in increased expression of SLC2A1 mRNA] (PMID 29690507)
- TP53 protein affects the reaction [eprenetapopt affects the expression of SLC66A3 mRNA] (PMID 19946333)
- TP53 protein affects the reaction [eprenetapopt affects the expression of SLC7A1 mRNA] (PMID 19946333)
- TP53 protein affects the reaction [eprenetapopt results in increased expression of SLC7A5 mRNA] (PMID 19946333)
- TP53 protein affects the reaction [eprenetapopt affects the expression of SPAG16 mRNA] (PMID 19946333)
- TP53 protein affects the reaction [eprenetapopt affects the expression of SPCS3 mRNA] (PMID 19946333)
- TP53 protein affects the reaction [eprenetapopt affects the expression of SPIN3 mRNA] (PMID 19946333)
- TP53 protein affects the reaction [eprenetapopt affects the expression of SPINDOC mRNA] (PMID 19946333)
- TP53 protein affects the reaction [eprenetapopt affects the expression of SPRED3 mRNA] (PMID 19946333)
- TP53 protein affects the reaction [eprenetapopt affects the expression of SSBP4 mRNA] (PMID 19946333)
- TP53 protein affects the reaction [eprenetapopt affects the expression of SSU72 mRNA] (PMID 19946333)
- TP53 protein affects the reaction [eprenetapopt results in increased expression of STK11 mRNA] (PMID 19946333)
- TP53 protein affects the reaction [eprenetapopt affects the expression of TDRKH mRNA] (PMID 19946333)
- TP53 protein affects the reaction [eprenetapopt affects the expression of TLE4 mRNA] (PMID 19946333)
- TP53 protein affects the reaction [eprenetapopt affects the expression of TLNRD1 mRNA] (PMID 19946333)
- TP53 protein affects the reaction [eprenetapopt affects the expression of TMCC1 mRNA] (PMID 19946333)
- TP53 protein affects the reaction [eprenetapopt affects the expression of TMEM119 mRNA] (PMID 19946333)
- TP53 protein affects the reaction [eprenetapopt affects the expression of TMEM67 mRNA] (PMID 19946333)
- TP53 protein affects the reaction [eprenetapopt affects the expression of TMEM97 mRNA] (PMID 19946333)
- TP53 protein affects the reaction [eprenetapopt affects the expression of TPBG mRNA] (PMID 19946333)
- TP53 protein affects the reaction [eprenetapopt affects the expression of TRIM5 mRNA] (PMID 19946333)
- TP53 protein affects the reaction [eprenetapopt affects the expression of TTTY14 mRNA] (PMID 19946333)
- TP53 protein affects the reaction [eprenetapopt affects the expression of UBE2QL1 mRNA] (PMID 19946333)
- TP53 protein affects the reaction [eprenetapopt affects the expression of UBQLN2 mRNA] (PMID 19946333)
- TP53 protein affects the reaction [eprenetapopt affects the expression of VOPP1 mRNA] (PMID 19946333)
- TP53 protein affects the reaction [eprenetapopt affects the expression of WAPL mRNA] (PMID 19946333)
- TP53 protein affects the reaction [eprenetapopt affects the expression of WIPF2 mRNA] (PMID 19946333)
- TP53 protein affects the reaction [eprenetapopt affects the expression of WSB1 mRNA] (PMID 19946333)
- TP53 protein affects the reaction [eprenetapopt affects the expression of XPOT mRNA] (PMID 19946333)
- TP53 protein affects the reaction [eprenetapopt affects the expression of ZBTB21 mRNA] (PMID 19946333)
- TP53 protein affects the reaction [eprenetapopt affects the expression of ZKSCAN7 mRNA] (PMID 19946333)
- TP53 protein affects the reaction [eprenetapopt affects the expression of ZNF444 mRNA] (PMID 19946333)
- TP53 protein affects the reaction [eprenetapopt affects the expression of ZNF473 mRNA] (PMID 19946333)
- TP53 protein affects the reaction [eprenetapopt affects the expression of ZNF503 mRNA] (PMID 19946333)
- TP53 protein affects the reaction [eprenetapopt results in increased expression of and results in increased cleavage of XBP1 mRNA] (PMID 19946333)
- TP53 protein affects the reaction [eprenetapopt results in increased expression of VCL mRNA] (PMID 19946333)
- TP53 protein affects the reaction [eprenetapopt results in increased expression of VEGFA mRNA] (PMID 19946333)
- TP53 protein affects the reaction [eprenetapopt results in increased expression of YWHAG mRNA] (PMID 19946333)
- TP53 protein affects the reaction [eprenetapopt results in increased expression of YWHAG protein] (PMID 19946333)
- TP53 protein affects the reaction [eprenetapopt results in increased expression of YY1 mRNA] (PMID 19946333)
- TP53 protein affects the susceptibility to eprenetapopt (PMID 19946333)
- eprenetapopt deficiency promotes the reaction [Cisplatin results in increased expression of VEGFA mRNA] (PMID 29690507)
- [Oxygen deficiency co-treated with eprenetapopt co-treated with Cisplatin] results in increased expression of VEGFA mRNA (PMID 29690507)
- [Oxygen deficiency co-treated with eprenetapopt] results in increased expression of VEGFA mRNA (PMID 29690507)
- eprenetapopt results in increased expression of and results in increased cleavage of XBP1 mRNA (PMID 19946333)

Effects on cell and tissue processes:
- eprenetapopt results in decreased actin cytoskeleton organization, in Bone and Bones, Cell Line, Tumor (PMID 19946333)
- TP53 protein affects the reaction [eprenetapopt results in decreased actin cytoskeleton organization], in Bone and Bones, Cell Line, Tumor (PMID 19946333)
- eprenetapopt results in increased actin filament fragmentation, in Bone and Bones, Cell Line, Tumor (PMID 19946333)
- eprenetapopt promotes the reaction [Cisplatin results in increased apoptotic process], in Lung, Cell Line, Tumor (PMID 29690507)
- [eprenetapopt results in increased susceptibility to Vemurafenib] which results in increased apoptotic process, in Skin, Cell Line, Tumor (PMID 26790143)
- Oxygen deficiency promotes the reaction [eprenetapopt promotes the reaction [Cisplatin results in increased apoptotic process]], in Lung, Cell Line, Tumor (PMID 29690507)
- Acetylcysteine inhibits the reaction [Cisplatin promotes the reaction [[Oxygen deficiency co-treated with eprenetapopt] results in decreased cell growth]], in Lung, Cell Line, Tumor (PMID 29690507)
- Acetylcysteine inhibits the reaction [eprenetapopt promotes the reaction [[Oxygen deficiency co-treated with Cisplatin] results in decreased cell growth]], in Lung, Cell Line, Tumor (PMID 29690507)
- Acetylcysteine inhibits the reaction [[Oxygen deficiency co-treated with eprenetapopt] results in decreased cell growth], in Lung, Cell Line, Tumor (PMID 29690507)
- Cisplatin promotes the reaction [[Oxygen deficiency co-treated with eprenetapopt] results in decreased cell growth], in Lung, Cell Line, Tumor (PMID 29690507)
- eprenetapopt inhibits the reaction [Oxygen deficiency inhibits the reaction [Cisplatin results in decreased cell growth]], in Lung, Cell Line, Tumor (PMID 29690507)
- eprenetapopt inhibits the reaction [[Oxygen deficiency results in decreased susceptibility to Cisplatin] which results in increased cell growth], in Lung, Cell Line, Tumor (PMID 29690507)
- eprenetapopt promotes the reaction [Cisplatin results in decreased cell growth], in Lung, Cell Line, Tumor (PMID 29690507)
- eprenetapopt promotes the reaction [[Oxygen deficiency co-treated with Cisplatin] results in decreased cell growth], in Lung, Cell Line, Tumor (PMID 29690507)
- [Oxygen deficiency co-treated with eprenetapopt] results in decreased cell growth, in Lung, Cell Line, Tumor (PMID 29690507)
- [eprenetapopt co-treated with Vemurafenib] results in decreased cell population proliferation, in Skin, Cell Line, Tumor (PMID 26790143)
- [eprenetapopt results in increased susceptibility to Vemurafenib] which results in decreased cell population proliferation, in Skin, Cell Line, Tumor (PMID 26790143)
- [Cisplatin co-treated with eprenetapopt] results in decreased glutathione biosynthetic process, in Lung, Cell Line, Tumor (PMID 29690507)
- [Cisplatin co-treated with Oxygen deficiency] promotes the reaction [eprenetapopt results in decreased glutathione biosynthetic process], in Lung, Cell Line, Tumor (PMID 29690507)
- eprenetapopt results in decreased glutathione biosynthetic process, in Lung, Cell Line, Tumor (PMID 29690507)
- Oxygen deficiency promotes the reaction [eprenetapopt results in decreased glutathione biosynthetic process], in Lung, Cell Line, Tumor (PMID 29690507)
- eprenetapopt results in increased negative regulation of mitotic cell cycle, in Bone and Bones, Cell Line, Tumor (PMID 19946333)
- [eprenetapopt co-treated with phenanthridone] results in increased negative regulation of oxidoreductase activity, in Mouth, Cell Line, Tumor (PMID 29416738)
- [[eprenetapopt co-treated with phenanthridone] results in increased negative regulation of oxidoreductase activity] which results in decreased thioredoxin-disulfide reductase activity, in Mouth, Cell Line, Tumor (PMID 29416738)
- Acetylcysteine inhibits the reaction [[eprenetapopt co-treated with phenanthridone] results in increased positive regulation of apoptotic DNA fragmentation], in Mouth, Cell Line, Tumor (PMID 29416738)
- benzyloxycarbonylvalyl-alanyl-aspartyl fluoromethyl ketone inhibits the reaction [[eprenetapopt co-treated with phenanthridone] results in increased positive regulation of apoptotic DNA fragmentation], in Mouth, Cell Line, Tumor (PMID 29416738)
- [eprenetapopt co-treated with phenanthridone] results in increased positive regulation of apoptotic DNA fragmentation, in Mouth, Cell Line, Tumor (PMID 29416738)
- TXNRD1 protein inhibits the reaction [[eprenetapopt co-treated with phenanthridone] results in increased positive regulation of apoptotic DNA fragmentation], in Mouth, Cell Line, Tumor (PMID 29416738)
- eprenetapopt results in increased positive regulation of autophagosome assembly, in Mouth, Cell Line, Tumor (PMID 29416738)
- [[N-(oxo-5,6-dihydrophenanthridin-2-yl)-N,N-dimethylacetamide hydrochloride results in increased response to antineoplastic agent] which results in increased susceptibility to eprenetapopt] which results in increased positive regulation of cell death, in Mouth, Cell Line, Tumor (PMID 29416738)
- [[phenanthridone results in increased response to antineoplastic agent] which results in increased susceptibility to eprenetapopt] which results in increased positive regulation of cell death, in Mouth, Cell Line, Tumor (PMID 29416738)
- eprenetapopt results in increased positive regulation of NAD(P)H oxidase activity, in Mouth, Cell Line, Tumor (PMID 29416738)
- Acetylcysteine inhibits the reaction [[eprenetapopt co-treated with phenanthridone] results in increased positive regulation of reactive oxygen species biosynthetic process], in Mouth, Cell Line, Tumor (PMID 29416738)
- [eprenetapopt co-treated with phenanthridone] results in increased positive regulation of reactive oxygen species biosynthetic process, in Mouth, Cell Line, Tumor (PMID 29416738)
- TXNRD1 protein inhibits the reaction [[eprenetapopt co-treated with phenanthridone] results in increased positive regulation of reactive oxygen species biosynthetic process], in Mouth, Cell Line, Tumor (PMID 29416738)
- Acetylcysteine inhibits the reaction [eprenetapopt promotes the reaction [[Cisplatin co-treated with Oxygen deficiency] results in increased reactive oxygen species biosynthetic process]], in Lung, Cell Line, Tumor (PMID 29690507)
- eprenetapopt promotes the reaction [[Cisplatin co-treated with Oxygen deficiency] results in increased reactive oxygen species biosynthetic process], in Lung, Cell Line, Tumor (PMID 29690507)
- [N-(oxo-5,6-dihydrophenanthridin-2-yl)-N,N-dimethylacetamide hydrochloride results in increased response to antineoplastic agent] which results in increased susceptibility to eprenetapopt, in Mouth, Cell Line, Tumor (PMID 29416738)
- [phenanthridone results in increased response to antineoplastic agent] which results in increased susceptibility to eprenetapopt, in Mouth, Cell Line, Tumor (PMID 29416738)
